MNXR172775: lipid-phosphate phosphatase

Reaction: threo-9,10-Dihydroxyoctadecanoate (MNXM1100148) + phosphate (MNXM9) = threo-10-Phosphonooxy-9-hydroxy-octadecanoic acid (MNXM1100149) + H2O (WATER)
Not balanced or not checked.
EC numbers: 3.1.3.76 (lipid-phosphate phosphatase)

The same reaction in each source database:
- SABIO-RK 14977: H2O + threo-10-Phosphonooxy-9-hydroxy-octadecanoic acid = Phosphate + threo-9,10-Dihydroxyoctadecanoate
